# Crebbp (CREB binding lysine acetyltransferase)

Organism: Rattus norvegicus
Source: PhosphoSitePlus regulatory sites

Modified sites with a known effect (1):
- S301 phosphorylation: PQLASKQsMVNSLPA | process: transcription, induced | PMID 11970865

Protein type: ACETYLTRANSFERASE; Acetyltransferase; DNA-binding; EC 2.3.1.48; Motility/polarity/chemotaxis; Nuclear receptor co-regulator; Transcription, coactivator/corepressor
UniProt: Q6JHU9
